Olfr576 (MGI:MGI:3030410)
GO-CAM causal activity model. Organism: Mus musculus.

Annotated activities:
- Or51a7 acts causally upstream of or within sensory perception of smell [sequence alignment: PMID 14611657]
- Or51a7 acts causally upstream of or within G protein-coupled receptor signaling pathway [sequence alignment: PMID 14611657]
- Or51a7 has olfactory receptor activity [sequence alignment: PMID 14611657]
Other statements:
- Or51a7 (located in membrane) [sequence alignment: PMID 14611657]